Organism: Homo sapiens
Source: PhosphoSitePlus regulatory sites

Modified sites with a known effect (12):
- S9 phosphorylation: IVFVRFNsSHGFPVE | domain ubiquitin | function: molecular association, regulation; ubiquitination; intracellular localization; protein conformation; enzymatic activity, induced; phosphorylation | process: endocytosis, induced; carcinogenesis, inhibited; signaling pathway regulation | protein binding: RIPK3 (induced) | note: binds to RIPK3 disrupting RIPK3-RIPK1 binding, induces RIPK3 ubiquitination, inhibits RIPK3 and MLKL phosphorylation, regulates RIPK3 localization, induces Parkin-RIPK3 pathway; S9, S10, S101 might be priming phosphorylation sites for S65 phosphorylarion; induces ubiquitination of SYNJ1 | PMID 23256036; 31358971; 37716354
- S10 phosphorylation: VFVRFNSsHGFPVEV | domain ubiquitin | function: phosphorylation | note: S9, S10, S101 might be priming phosphorylation sites for S65 phosphorylarion | PMID 23256036
- S65 phosphorylation: NCDLDQQsIVHIVQR | domain ubiquitin | function: protein degradation; molecular association, regulation; ubiquitination; intracellular localization; protein conformation; enzymatic activity, induced | process: carcinogenesis, inhibited; autophagy, induced; cell growth, inhibited; autophagy, inhibited | protein binding: ubiquitin (induced); PARK2 (induced); ataxin-3 (induced) | note: induces mitophagy; induced mitophagy; S65A mutation inhibits PARK2 mitochondrial translocation; PINK1-mediated activation via phosphorylation of of PARK2 at S65 ; induces FAT10ylation of itself and mitofusin2 thus inducing their ubiquitylation and degradation | PMID 22724072; 23256036; 23754282; 23953109; 24647965; 24660806; 24671417; 24751536; 24784582; 25375667; 25474007; 26161729; 26254305; 26631732; 29530980; 29995846; 31112535; 33730565; 34166935; 36480196
- S101 phosphorylation: GCEREPQsLTRVDLS | function: phosphorylation | note: S9, S10, S101 might be priming phosphorylation sites for S65 phosphorylarion | PMID 23256036
- S108 phosphorylation: SLTRVDLsSSVLPGD | function: ubiquitination; intracellular localization; phosphorylation; enzymatic activity, induced | process: cell cycle regulation; autophagy, induced; autophagy, inhibited | PMID 33827825; 35642724
- S109 phosphorylation: LTRVDLSsSVLPGDS | function: ubiquitination; intracellular localization; phosphorylation; enzymatic activity, induced | process: autophagy, induced | note: induces phosphorylation at S65 and ubiquitination of substrates | PMID 33827825
- S110 phosphorylation: TRVDLSSsVLPGDSV | function: ubiquitination; intracellular localization; phosphorylation; enzymatic activity, induced | process: autophagy, induced | note: induces phosphorylation at S65 and ubiquitination of substrates | PMID 33827825
- S127 phosphorylation: AVILHTDsRKDSPPA | function: enzymatic activity, inhibited | process: carcinogenesis, induced; cell growth, induced; translation, induced | note: inhibits elF4B ubiquitination and degradation | PMID 35191952
- S131 phosphorylation: HTDSRKDsPPAGSPA | function: intracellular localization; enzymatic activity, inhibited | process: apoptosis, induced | PMID 17327227; 34990728
- Y143 phosphorylation: SPAGRSIyNSFYVYC | function: ubiquitination; enzymatic activity, inhibited | note: inhibits PARK2 autoubiquitination | PMID 20823226
- K220 ubiquitylation: GAHPTSDkETSVALH | function: protein degradation; ubiquitination | PMID 33565245
- S378 phosphorylation: AYHEGECsAVFEASG | function: molecular association, regulation; enzymatic activity, induced | process: cell cycle regulation; carcinogenesis, inhibited | protein binding: CDC20 (induced) | note: important in mitosis | PMID 26387737

Protein: PRKN (parkin RBR E3 ubiquitin protein ligase)
Protein type: EC 6.3.2.-; EC 6.3.2.19; Ligase; Translation; Translation regulation; UBIQUITIN LIGASE; Ubiquitin conjugating system; Ubiquitin ligase
UniProt: O60260
